Gluconeogenesis in Coxiella burnetii (strain RSA 331 / Henzerling II)

Class: Carbohydrate biosynthesis

Member: Phosphoenolpyruvate carboxykinase (ATP), gene pckA (COXBURSA331_A2217), UniProt A9NBT9, EC 4.1.1.49
  oxaloacetate + ATP = phosphoenolpyruvate + ADP + CO2 [RHEA:18617]
  Cofactors: Mn(2+)
  Location: Cytoplasm
  Evidence for the pathway: by sequence model
Member: Glucose-6-phosphate isomerase, gene pgi (COXBURSA331_A1102), UniProt A9ND66, EC 5.3.1.9
  alpha-D-glucose 6-phosphate = beta-D-fructose 6-phosphate [RHEA:11816]
  Location: Cytoplasm
  Evidence for the pathway: by sequence model
Member: Triosephosphate isomerase, gene tpiA (COXBURSA331_A1621), UniProt A9N8X5, EC 5.3.1.1
  D-glyceraldehyde 3-phosphate = dihydroxyacetone phosphate [RHEA:18585]
  Location: Cytoplasm
  Function: Involved in the gluconeogenesis. Catalyzes stereospecifically the conversion of dihydroxyacetone phosphate (DHAP) to D-glyceraldehyde-3-phosphate (G3P).
  Evidence for the pathway: by sequence model
